Regulator: SP110 (SP110 nuclear body protein)
Species: Homo sapiens
Database: CollecTRI2
Regulator class: DNA-binding transcription factor
Content: signed links from curated resources and from text mining of abstracts (ExTRI2); counts in brackets are statements of an increase or a decrease

Activated targets (5):
- FBP1 (fructose-bisphosphatase 1): ExTRI2 (2 up, 0 down); PMID 35653238
- IRGM (immunity related GTPase M): ExTRI2; PMID 31988106
- TLR4 (toll like receptor 4): ExTRI2; PMID 27356552
- BMF (Bcl2 modifying factor): ExTRI2; PMID 26912204
- SFTPD (surfactant protein D): ExTRI2; PMID 27356552

Repressed targets (3):
- TNF (tumor necrosis factor): ExTRI2; PMID 27858493
- MIR125A (microRNA 125a): ExTRI2; PMID 26912204
- BCL2 (BCL2 apoptosis regulator): ExTRI2; PMID 28969051

Targets with no sign in the literature, given a positive sign by the database's default rules (7):
- NOS2 (nitric oxide synthase 2): ExTRI2; PMID 21790702
- CASP3 (caspase 3): ExTRI2; PMID 21790702
- MYBBP1A (MYB binding protein 1a): ExTRI2; PMID 23129390, 25612917
- MIR99B (microRNA 99b): ExTRI2; PMID 26912204
- MCL1 (MCL1 apoptosis regulator, BCL2 family member): ExTRI2; PMID 21790702
- RELA (RELA proto-oncogene, NF-kB subunit): ExTRI2; PMID 23129390, 25612917
- AGT (angiotensinogen): ExTRI2; PMID 9445391
